The Mitochondrial Metalloendopeptidase OMA1 (OMA1) Family (TC 8.A.150)

Transporter Classification Database family. Class 8: Accessory Factors Involved in Transport; subclass 8.A: Auxiliary transport proteins. Superfamily: CAAX Superfamily. 4 transport systems.

8.A.150.1.1  OMA1 protease of 524 aas and 4 TMS in a central 2 + 2 TMSs arrangement. (See family description for properties and functions). OMA1 clears traffic jams in the TOM tunnel in mammals (Krakowczyk et al. 2024).
  Example: OMA1 of Homo sapiens
  Protein: OMA1 (Q96E52) - Metalloendopeptidase OMA1, mitochondrial - Homo sapiens (Human) - 4 TMS - Mitochondrion inner membrane / Single-pass membrane protein

8.A.150.1.2  M48 family metallopeptidase of 246 aas and 3 or 4 TMSs in a probable 1 + 1 (or 2) + 1 TMS arrangement.
  Example: M48 metalloprotease of Helicobacter apodemus
  Protein: WP_108911559.1 - M48 family metallopeptidase - Helicobacter apodemus - 3 TMS

8.A.150.1.3  M48 family metalloprotease of 380 aas and possibly 3 TMSs.
  Example: M48 metalloprotease of Methanobrevibacter smithii
  Protein: WP_100815776.1 - M48 family metalloprotease - Methanobrevibacter smithii

8.A.150.1.4  M48 family metallopeptidase of 281 aas and 3 or 4 TMSs in a 1 (or 2) + 2 TMS arrangement.
  Example: Peptidase of Idiomarina xiamenensis
  Protein: WP_008488490.1 - M48 family metallopeptidase - Idiomarina xiamenensis - 3 TMS